A drug

Properties:
- Component: Drospirenone, (Ethinyl estradiol | Ethinylestradiol betadex)

Efficacy:
- Menstruation disorder agent

Metabolism:
- Enzyme: CYP3A4

Interactions:
- DDI search

Class:
- Metabolizing enzyme substrate
- DG01633  CYP3A/CYP3A4 substrate
- DG02913  CYP3A4 substrate

This drug is Drospirenone and ethinylestradiol.
KEGG drug D09741
Also called: Drospirenone and ethinylestradiol betadex; Angeliq (TN); Yaz (TN); Flexyess (TN)

Products:
- YAZ (Bayer HealthCare Pharmaceuticals); DROSPIRENONE AND ETHINYL ESTRADIOL (A-S Medication Solutions), DROSPIRENONE AND ETHINYL ESTRADIOL (A-S Medication Solutions), JASMIEL (Afaxys Pharma), DROSPIRENONE AND ETHINYL ESTRADIOL (Apotex Corp.), ZUMANDIMINE (Aurobindo Pharma Limited), LO-ZUMANDIMINE (Aurobindo Pharma Limited), DROSPIRENONE AND ETHINYL ESTRADIOL (Bryant Ranch Prepack), DROSPIRENONE AND ETHINYL ESTRADIOL (Camber Pharmaceuticals), DROSPIRENONE AND ETHINYL ESTRADIOL (Camber Pharmaceuticals), DROSPIRENONE AND ETHINYL ESTRADIOL (Glenmark Pharmaceuticals), DROSPIRENONE AND ETHINYL ESTRADIOL (Glenmark Pharmaceuticals), DROSPIRENONE AND ETHINYL ESTRADIOL (Jubilant Cadista Pharmaceuticals), DROSPIRENONE AND ETHINYL ESTRADIOL (Jubilant Cadista Pharmaceuticals), DROSPIRENONE AND ETHINYL ESTRADIOL (Lupin Pharmaceuticals), DROSPIRENONE AND ETHINYL ESTRADIOL (Lupin Pharmaceuticals), NIKKI (Lupin Pharmaceuticals), NIKKI (Lupin Pharmaceuticals), ZARAH (Mayne Pharma), DROSPIRENONE AND ETHINYL ESTRADIOL (Mylan Pharmaceuticals), DROSPIRENONE AND ETHINYL ESTRADIOL (Mylan Pharmaceuticals), DROSPIRENONE AND ETHINYL ESTRADIOL (Nivagen Pharmaceuticals), DROSPIRENONE AND ETHINYL ESTRADIOL (Nivagen Pharmaceuticals), DROSPIRENONE AND ETHINYL ESTRADIOL (Pharmaceutics International), DROSPIRENONE AND ETHINYL ESTRADIOL (Proficient Rx LP), JASMIEL (RPK Pharmaceuticals), ZARAH (RPK Pharmaceuticals), DROSPIRENONE AND ETHINYL ESTRADIOL (RPK Pharmaceuticals), OCELLA (TEVA PHARMACEUTICALS USA), GIANVI (Teva Pharmaceuticals USA), VESTURA (Teva Pharmaceuticals USA), SYEDA (Xiromed), LORYNA (Xiromed)

Classification:
- Anatomical Therapeutic Chemical (ATC) classification > G GENITO URINARY SYSTEM AND SEX HORMONES > G03 SEX HORMONES AND MODULATORS OF THE GENITAL SYSTEM > G03A HORMONAL CONTRACEPTIVES FOR SYSTEMIC USE > G03AA Progestogens and estrogens, fixed combinations > G03AA12 Drospirenone and ethinylestradiol
- USP drug classification > Contraceptives > Oral Contraceptives Combinations > Drospirenone/ Ethinyl Estradiol
- Therapeutic category of drugs in Japan > 2  Agents affecting individual organs > 24  Hormones > 248  Mixed hormone preparations > 2482  Estrogens and progestins
- Drug groups > Metabolizing enzyme substrate > DG01633  CYP3A/CYP3A4 substrate > DG02913  CYP3A4 substrate
- New drug approvals in the USA [br08319.html] > New molecular entities and new therapeutic biological products
- New drug approvals in Japan [br08318.html] > Drugs with new active ingredients
- New drug approvals in the USA, Europe and Japan [br08328.html] > Approval dates by FDA, EMA and PMDA
- Drug metabolizing enzymes and transporters [br08309.html] > Drug metabolizing enzymes
- Pharmacogenomic biomarkers [br08341.html] > Polymorphisms and mutations affecting drug response

Comment:
- Drospirenone is a substrate of CYP3A4.
- Therapeutic category: 2482
- ATC code: G03AA12
- Product: D09741<JP/US>

Cross-references:
- PubChem: 124490481
